# Paqr7, progestin and adipoQ receptor family member VII (Mus musculus)

Lipid-related gene in the LIPID MAPS Proteome Database (LMP000226). Gene ID 71904. UniProt Q3TT73.

Synonyms: 2310021M12Rik; AV001994; BB007237; Mpra; PGLP; mPR
Map Location: 4 D3 4
GO function: steroid binding (IBA); steroid hormone receptor activity (IBA)
GO process: response to steroid hormone (IBA); steroid hormone mediated signaling pathway (IBA)
GO component: integral component of membrane (IEA); plasma membrane (IBA)
Domains: AdipoR/Haemolysin-III-related